Med20 (MGI:MGI:1929648)
Organism: Mus musculus
Type: Gene Ontology causal activity model

Annotated activities:
- Med20 acts causally upstream of or within skeletal muscle cell differentiation [mutant phenotype: PMID 22147266]
Other statements:
- Med20 (part of mediator complex) [direct assay: PMID 15340084]
- Med20 (part of mediator complex) [direct assay: PMID 20508642]